MNXR156198: CDP-ethanolamine: diacylglycerol ethanolamine phosphotransferase (22:6(4Z,7Z,10Z,13Z,16Z,19Z)/20:4(5Z,8Z,11Z,14Z))

Reaction: 1,2-Diacyl-sn-glycerol(22:6(4Z,7Z,10Z,13Z,16Z,19Z)/20:4(5Z,8Z,11Z,14Z)) (MNXM1091584) + CDP-ethanolamine (MNXM1103456) = Phosphatidylethanolamine(22:6(4Z,7Z,10Z,13Z,16Z,19Z)/20:4(5Z,8Z,11Z,14Z)) (MNXM1093919) + CMP (MNXM1103302)
Not balanced or not checked.
Compounds:
- 1,2-Diacyl-sn-glycerol(22:6(4Z,7Z,10Z,13Z,16Z,19Z)/20:4(5Z,8Z,11Z,14Z)) (MNXM1091584; biggM:12dgr226n3204n6)
- CDP-ethanolamine (MNXM1103456; chebi:57876), C11H19N4O11P2, charge -1, SMILES NC1=NC(=O)N([C@@H]2O[C@H](COP(=O)([O-])OP(=O)([O-])OCC[NH3+])[C@@H](O)[C@H]2O)C=C1
- Phosphatidylethanolamine(22:6(4Z,7Z,10Z,13Z,16Z,19Z)/20:4(5Z,8Z,11Z,14Z)) (MNXM1093919; biggM:pe226n3204n6)
- CMP (MNXM1103302; chebi:60377), C9H12N3O8P, charge -2, SMILES NC1=NC(=O)N([C@@H]2O[C@H](COP(=O)([O-])[O-])[C@@H](O)[C@H]2O)C=C1

The same reaction in each source database:
- BiGG ETHAPT_DHA_ARA_c (CDP-ethanolamine: diacylglycerol ethanolamine phosphotransferase (22:6(4Z,7Z,10Z,13Z,16Z,19Z)/20:4(5Z,8Z,11Z,14Z))): CMP C9H12N3O8P + H+ + Phosphatidylethanolamine(22:6(4Z,7Z,10Z,13Z,16Z,19Z)/20:4(5Z,8Z,11Z,14Z)) = CDPethanolamine C11H19N4O11P2 + 1,2-Diacyl-sn-glycerol(22:6(4Z,7Z,10Z,13Z,16Z,19Z)/20:4(5Z,8Z,11Z,14Z))
